Relations of Homo sapiens BAIAP3 in Comparative Toxicogenomics Database, through Pathway Commons

BAIAP3 is affected by Licochalcone B [PMID 33647349]; acrylamide [PMID 32763439]; aflatoxin B1 [PMID 30157460]; aldehyde [PMID 25014914]; aristolochic acid A [PMID 33212167]; benzo[a]pyrene [PMID 27901495]; bisphenol A [PMID 31601247]; butanal [PMID 26079696]; carmustine [PMID 15980968]; cisplatin [PMID 27392435]; diazinon [PMID 22964155]; lead(0) [PMID 28903495]; methamphetamine [PMID 25290377]; pentanal [PMID 26079696]; perfluorohexanesulfonic acid [PMID 25812627]; perfluorononanoic acid [PMID 25812627]; perfluorooctane-1-sulfonic acid [PMID 25812627]; perfluorooctanoic acid [PMID 25812627]; propanal [PMID 26079696]; silicon dioxide [PMID 25895662]; sodium arsenite [PMID 34032870]; trichostatin A [PMID 28542535]; urethane [PMID 28818685]; valproic acid [PMID 25979313, 29154799].